Pseudomonas aeruginosa PA14 (BioModels MODEL2205090001): Reactions with no subsystem (part 3 of 5)
Organism: Pseudomonas aeruginosa UCBPP-PA14
573 reactions and 392 genes.

216. Gamma glutamyl putrescine synthase (GGPTRCS), EC 6.3.1.11, 6.3.1.2
   ATP + L-Glutamate + Putrescine → ADP + Gamma-glutamyl-putrescine + H+ + Phosphate  (cytosol)
   Genes: PA14_20670 or PA14_44240 or PA14_03880 or PA14_38140

217. Gamma glutamyl putrescine oxidase (GGPTRCO), EC 1.4.3.-
   Gamma-glutamyl-putrescine + H2O + O2 → Gamma-glutamyl-gamma-butyraldehyde + Hydrogen peroxide + Ammonium  (cytosol)
   Genes: PA14_28180 or PA14_44260 or PA14_06960 or PA14_70100

218. GLUDyirr, EC 1.4.1.4
   L-Glutamate + H2O + Nicotinamide adenine dinucleotide phosphate → 2-Oxoglutarate + H+ + Nicotinamide adenine dinucleotide phosphate - reduced + Ammonium  (cytosol)
   Genes: PA14_60710

219. PSERTr, EC 2.6.1.52
   3-Phosphohydroxypyruvate + L-Glutamate ⇌ 2-Oxoglutarate + O-Phospho-L-serine  (cytosol)
   Genes: PA14_23270

220. Oxoglutarate dehydrogenase (lipoamide) (AKGDa), EC 1.2.4.2
   2-Oxoglutarate + H+ + Lipoamide ⇌ S Succinyldihydrolipoamide + CO2  (cytosol)
   Genes: PA14_44010

221. Oxoglutarate dehydrogenase (dihydrolipoamide S-succinyltransferase) (AKGDb), EC 2.3.1.61
   Coenzyme A + S Succinyldihydrolipoamide → Succinyl-CoA + Dihydrolipoamide  (cytosol)
   Genes: PA14_44000

222. Pyruvate dehydrogenase (dihydrolipoamide dehydrogenase) reversible (PDHcr), EC 1.8.1.4, 1.8.1.-
   Nicotinamide adenine dinucleotide + Dihydrolipoamide → H+ + Nicotinamide adenine dinucleotide - reduced + Lipoamide  (cytosol)
   Genes: PA14_43970 or PA14_63850

223. 2 Oxoadipatelipoamde 2 oxidoreductase decarboxylating and acceptor succinylating (OXOADLR), EC 1.2.4.2, 2.3.1.61
   H+ + 2 Oxoadipate + Lipoamide → CO2 + S-Glutaryldihydrolipoamide  (cytosol)
   Genes: PA14_44000

224. Glutaryl CoAdihydrolipoamide S succinyltransferase (GLCOASYNT), EC 2.3.1.61, 1.2.4.2
   Coenzyme A + S-Glutaryldihydrolipoamide → Dihydrolipoamide + Glutaryl-CoA  (cytosol)
   Genes: PA14_44010

225. SUCOASr, EC 6.2.1.5
   ATP + Coenzyme A + Succinate ⇌ ADP + Phosphate + Succinyl-CoA  (cytosol)
   Genes: PA14_43950 and PA14_43940

226. OXACT
   Succinyl-CoA + Oxalate ⇌ Succinate + Oxalyl-CoA  (cytosol)

227. Succinate dehydrogenase (irreversible) (SUCDi), EC 1.3.5.1, 1.3.5.4
   Ubiquinone-8 + Succinate → Fumarate + Ubiquinol-8  (cytosol)
   Genes: PA14_44020 and PA14_44030 and PA14_44050 and PA14_44060

228. L-aspartate oxidase (ASPO5), EC 1.5.99.-, 1.4.3.16
   L-Aspartate + Fumarate → H+ + Iminoaspartate + Succinate  (cytosol)
   Genes: PA14_54450

229. Succinate dehydrogenase (irreversible) (SUCDi_q9), EC 1.3.5.1, 1.3.5.4
   Ubiquinone-9 + Succinate → Fumarate + Ubiquinol-9  (cytosol)
   Genes: PA14_44020 and PA14_44030 and PA14_44050 and PA14_44060

230. Cadaverine aminotranferase (DAPAT)
   1,5-Diaminopentane + 2-Oxoglutarate → Piperideine + L-Glutamate + H2O + H+  (cytosol)

231. Aminopeptidase (AMPEP8), EC 3.4.13.9
   gly-glu-L + H2O ⇌ L-Glutamate + Glycine  (cytosol)
   Genes: PA14_58375

232. GLYCOX2_PA, EC 1.4.3.19
   Glycine + O2 → Dehydroglycine + Hydrogen peroxide + H+  (cytosol)
   Genes: PA14_60270

233. GLYCOX1_PA, EC 1.4.3.19
   Dehydroglycine + H2O + H+ → Glyoxylate + Ammonium  (cytosol)
   Genes: PA14_60270

234. Piperideine dehydrogenase (PPRDNDH), EC 1.5.1.-
   2 H2O + Nicotinamide adenine dinucleotide + Piperideine → 5-Aminopentanoate + H+ + Nicotinamide adenine dinucleotide - reduced  (cytosol)
   Genes: PA14_44120

235. AKGDHPYO, EC 1.8.1.4, 1.2.4.2, 2.3.1.61
   pyocyanin + 2-Oxoglutarate + Coenzyme A + H+ → reduced pyocyanin + CO2 + Succinyl-CoA  (cytosol)
   Genes: PA14_63850 and PA14_44010 and PA14_44000

236. AKGDHPCA, EC 1.8.1.4, 1.2.4.2, 2.3.1.61
   phenazine-1-carboxylic acid + 2-Oxoglutarate + Coenzyme A + H+ → reduced phenazine-1-carboxylic acid + CO2 + Succinyl-CoA  (cytosol)
   Genes: PA14_63850 and PA14_44010 and PA14_44000

237. (S)-alpha-hydroxyglutarate dehydrogenase (AHGDx), EC 1.1.1.272, 1.1.1.399
   (S)-2-Hydroxyglutarate + Nicotinamide adenine dinucleotide ⇌ 2-Oxoglutarate + H+ + Nicotinamide adenine dinucleotide - reduced  (cytosol)
   Genes: PA14_04110

238. FMNH2 dependent monooxygenase (FDMOtau), EC 1.14.14.5
   Reduced FMN + O2 + Taurine → Aminoacetaldehyde + FMN + H+ + H2O + Sulfite  (cytosol)
   Genes: PA14_19560

239. Cobalamin biosynthesis (BLUB), EC 1.13.11.79
   Reduced FMN + H2O + O2 → 1,2-Dioxopropanoic acid + 5,6-Dimethylbenzimidazole + D-Erythrose 4-phosphate + Urea  (cytosol)
   Genes: PA14_47750

240. Ferric dicitrate reductase  fmn (FE3DCITR3), EC 1.18.1.2
   2 Fe(III)dicitrate + Reduced FMN → 4 Citrate + 2 Fe2+ + FMN + 2 H+  (cytosol)
   Genes: PA14_20140 or PA14_61060

241. Ferric dicitrate chelation (FE3DCITCH)
   2 Citrate + Fe3+ ⇌ Fe(III)dicitrate  (cytosol)
   Genes: PA_s0001

242. Ferric dicitrate reductase  frxr 22 (FE3DCITR2), EC 1.18.1.2
   Ferredoxin oxided form 2Fe 2S + Fe(III)dicitrate → 2 Citrate + Ferredoxin oxided form 2Fe 2S + Fe2+  (cytosol)
   Genes: PA14_14800 and PA14_61060

243. sarcosine:oxygen oxidoreductase (deaminating) (rxn04093), EC 1.4.3.19, 2.1.1.61, 1.1.5.3, 1.4.3.-, 1.4.99.6, 1.4.99.5
   H2O + O2 + Sarcosine → Methanamine + Hydrogen peroxide + Glyoxylate  (cytosol)
   Genes: PA14_51040 or PA14_45170 or PA14_39720 or PA14_14010 or PA14_60270 or PA14_44260 or PA14_19770 or PA14_67970 or PA14_28180 or PA14_06960 or PA14_47850 or PA14_44210 or PA14_19400 or PA14_70100 or PA14_36310

244. PDHPCA, EC 1.8.1.4, 2.3.1.12, 1.2.4.1
   phenazine-1-carboxylic acid + Pyruvate + Coenzyme A + H+ → reduced phenazine-1-carboxylic acid + CO2 + Acetyl-CoA  (cytosol)
   Genes: PA14_66290 and PA14_66310 and PA14_63850 and PA14_19900 and PA14_19910

245. UDP-N-acetylmuramate:L-alanyl-gamma-D-glutamyl-meso-diaminopimelate-D-alanine ligase (UM4PL), EC 6.3.2.-
   L-alanine-D-glutamate-meso-2,6-diaminoheptanedioate-D-alanine + ATP + UDP-N-acetylmuramate → ADP + H+ + Phosphate + UDP-N-acetylmuramoyl-L-alanyl-D-gamma-glutamyl-meso-2,6-diaminopimelate-D-alanine  (cytosol)
   Genes: PA14_11845

246. UDP-N-acetylmuramoyl-L-alanyl-D-gamma-glutamyl-meso-2,6-diaminopimelate-D-alanine L,D-carboxypeptidase (UM4PCP), EC 3.4.17.13
   H2O + UDP-N-acetylmuramoyl-L-alanyl-D-gamma-glutamyl-meso-2,6-diaminopimelate-D-alanine → D-Alanine + UDP-N-acetylmuramoyl-L-alanyl-D-gamma-glutamyl-meso-2,6-diaminopimelate  (cytosol)
   Genes: PA14_68670

247. N-Acetyl-D-glucosamine(anhydrous)N-Acetylmuramyl beta -1,4-N-acetylglucosaminidase (AGMH), EC 3.2.1.52
   N-Acetyl-D-glucosamine(anhydrous)N-Acetylmuramic acid + H2O → N-Acetyl-D-glucosamine + 1,6-anhydrous-N-Acetylmuramate  (cytosol)
   Genes: PA14_25195

248. 1,6-anhydrous-N-Acetylmuramate kinase (ANHMK), EC 2.7.1.170
   1,6-anhydrous-N-Acetylmuramate + ATP + H2O → N-acetylmuramate 6-phosphate + ADP + H+  (cytosol)
   Genes: PA14_08520

249. N-Acetyl-D-glucosamine(anhydrous)N-Acetylmuramyl-tetrapeptide L,D-carboxypeptidase (AGM4PCP), EC 3.4.17.13
   N-Acetyl-D-glucosamine(anhydrous)N-Acetylmuramyl-tetrapeptide + H2O → D-Alanine + N-Acetyl-D-glucosamine(anhydrous)N-Acetylmuramyl-tripeptide  (cytosol)
   Genes: PA14_68670

250. N-Acetyl-D-glucosamine(anhydrous)N-Acetylmuramyl-tripeptide amidase (AGM3PA)
   N-Acetyl-D-glucosamine(anhydrous)N-Acetylmuramyl-tripeptide + H2O → L-alanine-D-glutamate-meso-2,6-diaminoheptanedioate + N-Acetyl-D-glucosamine(anhydrous)N-Acetylmuramic acid  (cytosol)
   Genes: PA14_58670

251. N-Acetyl-D-glucosamine(anhydrous)N-Acetylmuramyl-tripeptide beta -1,4-N-acetylglucosaminidase (AGM3PH), EC 3.2.1.52
   N-Acetyl-D-glucosamine(anhydrous)N-Acetylmuramyl-tripeptide + H2O → N-Acetyl-D-glucosamine + 1,6-anhydrous-N-Acetylmuramyl-tripeptide  (cytosol)
   Genes: PA14_25195

252. Anhydrous-N-Acetylmuramyl-tripeptide amidase (AM3PA)
   1,6-anhydrous-N-Acetylmuramyl-tripeptide + H2O → L-alanine-D-glutamate-meso-2,6-diaminoheptanedioate + 1,6-anhydrous-N-Acetylmuramate  (cytosol)
   Genes: PA14_58670

253. N-Acetyl-D-glucosamine(anhydrous)N-Acetylmuramyl-tetrapeptide beta -1,4-N-acetylglucosaminidase (AGM4PH), EC 3.2.1.52
   N-Acetyl-D-glucosamine(anhydrous)N-Acetylmuramyl-tetrapeptide + H2O → N-Acetyl-D-glucosamine + 1,6-anhydrous-N-Acetylmuramyl-tetrapeptide  (cytosol)
   Genes: PA14_25195

254. Anhydrous-N-Acetylmuramyl-tetrapeptide amidase (AM4PA)
   1,6-anhydrous-N-Acetylmuramyl-tetrapeptide + H2O → L-alanine-D-glutamate-meso-2,6-diaminoheptanedioate-D-alanine + 1,6-anhydrous-N-Acetylmuramate  (cytosol)
   Genes: PA14_58670

255. Anhydrous-N-Acetylmuramyl-tetrapeptide L,D-carboxypeptidase (AM4PCP), EC 3.4.17.13
   1,6-anhydrous-N-Acetylmuramyl-tetrapeptide + H2O → D-Alanine + 1,6-anhydrous-N-Acetylmuramyl-tripeptide  (cytosol)
   Genes: PA14_68670

256. D-alanine-D-alanine dipeptidase (ALAALAD), EC 3.4.13.22
   D-Alanyl-D-alanine + H2O → 2 D-Alanine  (cytosol)
   Genes: PA14_15160

257. Amidase (AMID4), EC 3.5.1.4
   H2O + Acetamide → Acetate + Ammonium  (cytosol)
   Genes: PA14_20560

258. AMP nucleosidase (AMPN), EC 3.2.2.4
   AMP + H2O → Adenine + Alpha-D-Ribose 5-phosphate  (cytosol)
   Genes: PA14_12490

259. PRPPSirr, EC 2.7.6.1
   ATP + Alpha-D-Ribose 5-phosphate → AMP + H+ + 5-Phospho-alpha-D-ribose 1-diphosphate  (cytosol)
   Genes: PA14_61770

260. Ribose-5-phosphate isomerase (RPI), EC 5.3.1.6
   Alpha-D-Ribose 5-phosphate ⇌ D-Ribulose 5-phosphate  (cytosol)
   Genes: PA14_04310

261. Arabinose-5-phosphate isomerase (A5PISO), EC 5.3.1.13
   D-Ribulose 5-phosphate ⇌ D-Arabinose 5-phosphate  (cytosol)
   Genes: PA14_57890

262. Transketolase (TKT1), EC 2.2.1.1
   Alpha-D-Ribose 5-phosphate + D-Xylulose 5-phosphate ⇌ Glyceraldehyde 3-phosphate + Sedoheptulose 7-phosphate  (cytosol)
   Genes: PA14_07130

263. Phosphopentomutase (PPM), EC 5.4.2.-, 5.4.2.2, 5.4.2.7, 5.4.2.8
   Alpha-D-Ribose 1-phosphate ⇌ Alpha-D-Ribose 5-phosphate  (cytosol)
   Genes: PA14_70270

264. Aminopeptidase (pro-gly) (AMPTASEPG), EC 3.4.11.1, 3.4.11.2
   H2O + L-Prolinylglycine → Glycine + L-Proline  (cytosol)
   Genes: PA14_14470 or PA14_24270

265. Adenosine 5'-phosphosulfate reductase; (APSR), EC 1.8.4.10, 1.8.4.8
   Adenosine 5'-phosphosulfate + Reduced thioredoxin → AMP + 2 H+ + Sulfite + Oxidized thioredoxin  (cytosol)
   Genes: PA14_41840 and PA14_69200

266. L-allo-threonine dehydrogenase (ATHRDHr), EC 1.1.1.381
   L-Allo-threonine + Nicotinamide adenine dinucleotide phosphate ⇌ L-2-Amino-3-oxobutanoate + H+ + Nicotinamide adenine dinucleotide phosphate - reduced  (cytosol)
   Genes: PA14_47060

267. L-2-amino-3-oxobutanoate decarboxylation (spontaneous) (AOBUTDs), EC 1.1.1.381
   L-2-Amino-3-oxobutanoate + H+ → Aminoacetone + CO2  (cytosol)
   Genes: PA_s0001

268. ATP amine hydrolysis (spontaneous) (ATPHs), EC 3.5.4.18, 3.5.4.17
   ATP + H+ + H2O → ITP + Ammonium  (cytosol)
   Genes: PA_s0001

269. R R  butanediol dehydrogenase (BTDD_RR), EC 1.1.1.4, 1.1.1.-, 1.1.1.303
   Nicotinamide adenine dinucleotide + R R 2 3 Butanediol ⇌ H+ + Nicotinamide adenine dinucleotide - reduced + R Acetoin  (cytosol)
   Genes: PA14_10230 or PA14_10900

270. Acetoin dehydrogenase (ACTD2), EC 1.2.4.1, 2.3.1.12
   Coenzyme A + Nicotinamide adenine dinucleotide + R Acetoin → Acetaldehyde + Acetyl-CoA + H+ + Nicotinamide adenine dinucleotide - reduced  (cytosol)
   Genes: PA14_10260 and PA14_10250 and PA14_10240 and PA14_10270

271. N-carbamoylputrescine amidohydrolase (CBPAH), EC 3.5.1.53
   2 H+ + 2 H2O + N-Carbamoylputrescine → Bicarbonate + Ammonium + Putrescine  (cytosol)
   Genes: PA14_48470 or PA14_03830

272. Cyanate aminohydrolase (CYNTAH), EC 4.2.1.104
   Cyanate + 3 H+ + Bicarbonate → 2 CO2 + Ammonium  (cytosol)
   Genes: PA14_37965

273. CHOLINE-SULFATASE-RXN (CHOLSH), EC 3.1.6.6
   H2O + Choline sulfate → Choline + H+ + Sulfate  (cytosol)
   Genes: PA14_00380

274. Cyclic pyranopterin monophosphate synthase (CPMPS), EC 4.1.99.18
   GTP + H2O → Cyclic pyranopterin monophosphate + Diphosphate  (cytosol)
   Genes: PA14_13850 and PA14_13230

275. 3-cis-2-trans-enoyl-CoA isomerase (CTECOAI6), EC 5.3.3.8, 1.1.1.35, 4.2.1.17, 5.1.2.3
   Tetradecenoyl-CoA (n-C14:1CoA) ⇌ Trans-Tetradec-2-enoyl-CoA  (cytosol)
   Genes: PA14_25080

276. Cuprous Oxidase (Cu+1) (CU1Opp), EC 1.16.3.-
   4 Cu+ + 4 H+ + O2 → 4 Cu2+ + 2 H2O  (periplasm)
   Genes: PA14_37790 and PA14_37810

277. Diacylglycerol kinase (n-C12:0) (DAGK120), EC 2.7.1.107
   1,2-Diacyl-sn-glycerol (didodecanoyl, n-C12:0) + ATP → ADP + H+ + 1,2-didodecanoyl-sn-glycerol 3-phosphate  (cytosol)
   Genes: PA14_17675

278. Diacylglycerol kinase (n-C14:0) (DAGK140), EC 2.7.1.107
   1,2-Diacyl-sn-glycerol (ditetradecanoyl, n-C14:0) + ATP → ADP + H+ + 1,2-ditetradecanoyl-sn-glycerol 3-phosphate  (cytosol)
   Genes: PA14_17675

279. Diacylglycerol kinase (n-C14:1) (DAGK141), EC 2.7.1.107
   1,2-Diacyl-sn-glycerol (ditetradec-7-enoyl, n-C14:1) + ATP → ADP + H+ + 1,2-ditetradec-7-enoyl-sn-glycerol 3-phosphate  (cytosol)
   Genes: PA14_17675

280. Diacylglycerol kinase (n-C16:0) (DAGK160), EC 2.7.1.107
   1,2-Diacyl-sn-glycerol (dihexadecanoyl, n-C16:0) + ATP → ADP + H+ + 1,2-dihexadecanoyl-sn-glycerol 3-phosphate  (cytosol)
   Genes: PA14_17675

281. Diacylglycerol kinase (n-C18:0) (DAGK180), EC 2.7.1.107
   1,2-Diacyl-sn-glycerol (dioctadecanoyl, n-C18:0) + ATP → ADP + H+ + 1,2-dioctadecanoyl-sn-glycerol 3-phosphate  (cytosol)
   Genes: PA14_17675

282. Diguanylate cyclase (DGUNC), EC 2.7.7.65
   2 GTP → 2 Diphosphate + Cyclic diguanosine monophosphate  (cytosol)
   Genes: PA14_02110 or PA14_16500 or PA14_42220 or PA14_49160 or PA14_49890 or PA14_50060 or PA14_56280 or PA14_72420

283. 3,5-cyclic-nucleotide phosphodiesterase (CDGUNPD)
   H2O + Cyclic diguanosine monophosphate → H+ + 5-Phosphoguanylyl(3->5)guanosine  (cytosol)
   Genes: PA14_56790

284. Linear diguanylate phosphodiesterase (LDGUNPD)
   H2O + 5-Phosphoguanylyl(3->5)guanosine → 2 GMP + H+  (cytosol)
   Genes: PA14_60870

285. 2,3-dehydroadipyl-CoA hydratase (DHACOAH), EC 4.2.1.17
   2,3-dehydroadipyl-CoA + H2O ⇌ (3S)-3-Hydroxyadipyl-CoA  (cytosol)
   Genes: PA14_43440

286. DKMPPD2_PA, EC 3.1.3.77, 1.13.11.54, 1.13.11.53
   2,3-diketo-5-methylthio-1-phosphopentane + H2O + O2 → 2-keto-4-methylthiobutyrate + Formate + Phosphate + 2 H+  (cytosol)
   Genes: PA14_42720 and PA14_42730

287. Enoyl-[acyl-carrier-protein] reductase (NADH) (n-C10:0) (EAR100x), EC 2.3.1.-, 1.3.1.10, 1.3.1.9
   H+ + Nicotinamide adenine dinucleotide - reduced + Trans-Dec-2-enoyl-[acyl-carrier protein] → Decanoyl-ACP (n-C10:0ACP) + Nicotinamide adenine dinucleotide  (cytosol)
   Genes: PA14_41170

288. Enoyl-[acyl-carrier-protein] reductase (NADH) (n-C12:0) (EAR120x), EC 2.3.1.-, 1.3.1.10, 1.3.1.9
   H+ + Nicotinamide adenine dinucleotide - reduced + Trans-Dodec-2-enoyl-[acyl-carrier protein] → Dodecanoyl-ACP (n-C12:0ACP) + Nicotinamide adenine dinucleotide  (cytosol)
   Genes: PA14_41170

289. Enoyl-[acyl-carrier-protein] reductase (NADH) (n-C14:0) (EAR140x), EC 2.3.1.-, 1.3.1.10, 1.3.1.9
   H+ + Nicotinamide adenine dinucleotide - reduced + Trans-Tetradec-2-enoyl-[acyl-carrier protein] → Myristoyl-ACP (n-C14:0ACP) + Nicotinamide adenine dinucleotide  (cytosol)
   Genes: PA14_41170

290. Enoyl-[acyl-carrier-protein] reductase (NADH) (n-C16:0) (EAR160x), EC 1.3.1.9, 1.3.1.10
   H+ + Nicotinamide adenine dinucleotide - reduced + Trans-Hexadec-2-enoyl-[acyl-carrier protein] → Nicotinamide adenine dinucleotide + Palmitoyl-ACP (n-C16:0ACP)  (cytosol)
   Genes: PA14_41170

291. Enoyl-[acyl-carrier-protein] reductase (NADH) (n-C18:0) (EAR180x), EC 1.3.1.9, 1.3.1.10
   H+ + Nicotinamide adenine dinucleotide - reduced + Trans-octadec-2-enoyl-[acyl-carrier protein] → Nicotinamide adenine dinucleotide + Octadecanoyl-ACP (n-C18:0ACP)  (cytosol)
   Genes: PA14_41170

292. Enoyl-[acyl-carrier-protein] reductase (NADH) (n-C6:0) (EAR60x), EC 2.3.1.-, 1.3.1.10, 1.3.1.9
   H+ + Nicotinamide adenine dinucleotide - reduced + Trans-Hex-2-enoyl-[acyl-carrier protein] → Hexanoyl-ACP (n-C6:0ACP) + Nicotinamide adenine dinucleotide  (cytosol)
   Genes: PA14_41170

293. 3-oxoacyl-[acyl-carrier-protein] synthase (n-C8:0) (3OAS80), EC 2.3.1.86, 2.3.1.179, 2.3.1.41
   H+ + Hexanoyl-ACP (n-C6:0ACP) + Malonyl-[acyl-carrier protein] → 3-Oxooctanoyl-[acyl-carrier protein] + Acyl carrier protein + CO2  (cytosol)
   Genes: PA14_25690 or PA14_43690 or PA14_46490

294. Enoyl-[acyl-carrier-protein] reductase (NADH) (n-C8:0) (EAR80x), EC 2.3.1.-, 1.3.1.10, 1.3.1.9
   H+ + Nicotinamide adenine dinucleotide - reduced + Trans-Oct-2-enoyl-[acyl-carrier protein] → Nicotinamide adenine dinucleotide + Octanoyl-ACP (n-C8:0ACP)  (cytosol)
   Genes: PA14_41170

295. Enterochelin Esterase (ENTERESpp), EC 3.1.1.-
   Enterochelin + 3 H2O → 3 2,3-dihydroxybenzoylserine + 3 H+  (periplasm)
   Genes: PA14_32905 or PA14_29340

296. Enterochelin Esterase (Fe containing) (ENTERES2pp)
   Fe-enterobactin + 3 H2O → 3 2,3-dihydroxybenzoylserine + Fe3+ + 3 H+  (periplasm)
   Genes: PA14_32905 or PA14_29340

297. Fatty-acid-CoA thioesterase (dodecanoate) (FACOAE120), EC 3.1.2.2, 3.1.2.-
   Dodecanoyl-CoA (n-C12:0CoA) + H2O → Coenzyme A + Dodecanoate (n-C12:0) + H+  (cytosol)
   Genes: PA14_12870

298. Fatty-acid-CoA thioesterase (tetradecenoate) (FACOAE141), EC 3.1.2.-
   H2O + Tetradecenoyl-CoA (n-C14:1CoA) → Coenzyme A + H+ + Tetradecenoate (n-C14:1)  (cytosol)
   Genes: PA14_12870

299. Fatty-acid-CoA thioesterase (hexanoate) (FACOAE60), EC 3.1.2.-
   H2O + Hexanoyl-CoA (n-C6:0CoA) → Coenzyme A + H+ + Hexanoate (n-C6:0)  (cytosol)
   Genes: PA14_12870

300. Fatty-acid-CoA thioesterase (octanoate) (FACOAE80), EC 3.1.2.-
   H2O + Octanoyl-CoA (n-C8:0CoA) → Coenzyme A + H+ + Octanoate (n-C8:0)  (cytosol)
   Genes: PA14_12870

301. Release of Fe(III) from ferric 2,3-dihydroxybenzoylserine (FE3DHBZR)
   Ferric 2,3-dihydroxybenzoylserine → 2,3-dihydroxybenzoylserine + Fe3+  (cytosol)

302. 2,3-dihydroxybenzoylserine hydrolase (DHBSH)
   2,3-dihydroxybenzoylserine + H2O → 2,3-Dihydroxybenzoate + L-Serine  (cytosol)

303. 2,3-dihydroxybenzoate adenylate synthase (DHBS), EC 2.7.7.58
   2,3-Dihydroxybenzoate + ATP + H+ → (2,3-Dihydroxybenzoyl)adenylate + Diphosphate  (cytosol)
   Genes: G_PA14_09240

304. L-serine dehydrogenase (LSERDHr), EC 1.1.1.276, 1.1.1.313
   Nicotinamide adenine dinucleotide phosphate + L-Serine ⇌ 2-Aminomalonate semialdehyde + H+ + Nicotinamide adenine dinucleotide phosphate - reduced  (cytosol)
   Genes: PA14_64840

305. Flavodoxin reductase (NADPH) (FLDR2), EC 1.18.1.2
   2 Flavodoxin semi oxidized + Nicotinamide adenine dinucleotide phosphate - reduced → 2 Flavodoxin reduced + H+ + Nicotinamide adenine dinucleotide phosphate  (cytosol)
   Genes: PA14_20140 and PA14_19660

306. Fructose-1-phosphate kinase (FRUK), EC 2.7.1.56
   ATP + D-Fructose 1-phosphate → ADP + D-Fructose 1,6-bisphosphate + H+  (cytosol)
   Genes: PA14_18260

307. Fructose-bisphosphatase (FBP), EC 3.1.3.11
   D-Fructose 1,6-bisphosphate + H2O → D-Fructose 6-phosphate + Phosphate  (cytosol)
   Genes: PA14_67490

308. Glutamine-fructose-6-phosphate transaminase (GF6PTA), EC 2.6.1.16
   D-Fructose 6-phosphate + L-Glutamine → D-Glucosamine 6-phosphate + L-Glutamate  (cytosol)
   Genes: PA14_73170

309. Glucose-6-phosphate isomerase (PGI), EC 5.3.1.9
   D-Glucose 6-phosphate ⇌ D-Fructose 6-phosphate  (cytosol)
   Genes: PA14_62620

310. Glycerol-2-phosphate phosphatase (G2PP), EC 3.1.3.19, 3.1.3.25
   Glycerol 2-phosphate + H2O → Glycerol + Phosphate  (cytosol)
   Genes: PA14_14680

311. G6PDH2rirr, EC 1.1.1.49, 1.1.1.363
   D-Glucose 6-phosphate + Nicotinamide adenine dinucleotide phosphate → 6-phospho-D-glucono-1,5-lactone + H+ + Nicotinamide adenine dinucleotide phosphate - reduced  (cytosol)
   Genes: PA14_23070 or PA14_71800

312. Glucose 6 phosphate isomerase (G6PI), EC 5.3.1.9, 5.1.3.15
   D-Glucose 6-phosphate ⇌ Beta D glucose 6 phosphate  (cytosol)
   Genes: PA14_62620

313. GDP diphosphokinase (GDPDPK), EC 2.7.6.5
   ATP + GDP → AMP + H+ + Guanosine 3',5'-bis(diphosphate)  (cytosol)
   Genes: PA14_70470

314. Glycogen synthase (ADPGlc) (GLCS1), EC 2.4.1.21
   ADPglucose → ADP + Glycogen + H+  (cytosol)
   Genes: PA14_36570

315. Glycogen phosphorylase (GLCP), EC 2.4.1.1
   Glycogen + Phosphate → D-Glucose 1-phosphate  (cytosol)
   Genes: PA14_36840

316. D-glycero-D-manno-heptose 7-phosphate kinase (GMHEPK), EC 2.7.1.167, 2.7.7.70
   ATP + D-Glycero-D-manno-heptose 7-phosphate → ADP + D-Glycero-D-manno-heptose 1,7-bisphosphate + H+  (cytosol)
   Genes: PA14_66060

317. D-glycero-D-manno-heptose 1,7-bisphosphate phosphatase (GMHEPPA), EC 3.1.3.82, 3.1.3.83
   D-Glycero-D-manno-heptose 1,7-bisphosphate + H2O → D-Glycero-D-manno-heptose 1-phosphate + Phosphate  (cytosol)
   Genes: PA14_00070

318. Glycerophosphodiester phosphodiesterase (Glycerophosphoserine) (GPDDA3), EC 3.1.4.46
   Glycerophosphoserine + H2O → Glycerol 3-phosphate + H+ + L-Serine  (cytosol)
   Genes: PA14_25400 or PA14_34250 or PA14_63330

319. Glycerol-3-phosphate dehydrogenase (ubiquinone-8) (G3PD5), EC 1.1.5.3
   Glycerol 3-phosphate + Ubiquinone-8 → Dihydroxyacetone phosphate + Ubiquinol-8  (cytosol)
   Genes: PA14_24950 or PA14_17930 or PA14_45170

320. G3PD2i, EC 1.1.1.94
   Dihydroxyacetone phosphate + H+ + Nicotinamide adenine dinucleotide phosphate - reduced → Glycerol 3-phosphate + Nicotinamide adenine dinucleotide phosphate  (cytosol)
   Genes: PA14_43640

321. Glycerophosphodiester phosphodiesterase (Glycerophosphoserine) (GPDDA3pp), EC 3.1.4.46
   Glycerophosphoserine + H2O → Glycerol 3-phosphate + H+ + L-Serine  (periplasm)
   Genes: PA14_04550

322. Glycerophosphodiester phosphodiesterase (Glycerophosphoglycerol) (GPDDA4), EC 3.1.4.46
   Glycerophosphoglycerol + H2O → Glycerol + Glycerol 3-phosphate + H+  (cytosol)
   Genes: PA14_25400 or PA14_34250 or PA14_63330

323. Glycerophosphodiester phosphodiesterase (Glycerophosphoinositol) (GPDDA5), EC 3.1.4.44, 3.1.4.46
   Sn-Glycero-3-phospho-1-inositol + H2O → Glycerol 3-phosphate + H+ + Myo-Inositol  (cytosol)
   Genes: PA14_25400 or PA14_34250 or PA14_63330

324. Glycerophosphodiester phosphodiesterase (Glycerophosphoinositol) (GPDDA5pp), EC 3.1.4.44, 3.1.4.46
   Sn-Glycero-3-phospho-1-inositol + H2O → Glycerol 3-phosphate + H+ + Myo-Inositol  (periplasm)
   Genes: PA14_04550

325. GTP cyclohydrolase I (GTPCI), EC 3.5.4.16
   GTP + H2O → 2-Amino-4-hydroxy-6-(erythro-1,2,3-trihydroxypropyl)dihydropteridine triphosphate + Formate + H+  (cytosol)
   Genes: PA14_19630 or PA14_42850 or PA14_73050

326. Alkaline phosphatase (Dihydroneopterin) (AKP1_2), EC 3.1.3.1
   2-Amino-4-hydroxy-6-(erythro-1,2,3-trihydroxypropyl)dihydropteridine triphosphate + 3 H2O → Dihydroneopterin + 2 H+ + 3 Phosphate  (cytosol)
   Genes: PA14_21410 or PA14_13330

327. Dihydroneopterin aldolase (DHNPA_1), EC 4.1.2.25
   Dihydroneopterin → Glycolaldehyde + 2 Amino 4 hydroxy 6 hydroxymethyl 7 8 dihydropteridine  (cytosol)
   Genes: PA14_07590

328. 2-amino-4-hydroxy-6-hydroxymethyldihydropteridine diphosphokinase (HPPK), EC 2.7.6.3
   ATP + 2 Amino 4 hydroxy 6 hydroxymethyl 7 8 dihydropteridine → AMP + H+ + 2 Amino 4 hydroxy 6 hydroxymethyl 7 8 dihydropteridine diphosphate  (cytosol)
   Genes: PA14_62570 or PA14_07600

329. Dihydropteroate synthase (FOLD3), EC 2.5.1.15
   4-Aminobenzoate + 2 Amino 4 hydroxy 6 hydroxymethyl 7 8 dihydropteridine diphosphate → Dihydropteroate + Diphosphate  (cytosol)
   Genes: PA14_62850

330. Dihydroneopterin epimerase (DHNPTE), EC 4.1.2.25
   Dihydroneopterin ⇌ Dihydromonapterin  (cytosol)
   Genes: PA14_07590

331. Dihydromonapterin reductase (DHMPTR), EC 1.5.1.-, 1.5.1.3
   Dihydromonapterin + H+ + Nicotinamide adenine dinucleotide phosphate - reduced → Nicotinamide adenine dinucleotide phosphate + Tetrahydromonapterin  (cytosol)
   Genes: PA14_19640

332. L Phenylalanine tetrahydrobiopterinoxygen oxidoreductase  Tetrahydromonapterin (PHETHPTOX3), EC 1.14.16.1, 4.2.1.96
   Tetrahydromonapterin + O2 + L-Phenylalanine → Dihydromonapterin + H2O + L-Tyrosine  (cytosol)
   Genes: PA14_52990 and PA14_53000

333. GTP cyclohydrolase II (GTPCII), EC 3.5.4.25
   GTP + 3 H2O → Formate + 2 H+ + Diphosphate + 2 5 Diamino 6 hydroxy 4 5 phosphoribosylamino pyrimidine  (cytosol)
   Genes: PA14_11510

334. Diaminohydroxyphosphoribosylaminopyrimidine deaminase (DHPPDA), EC 1.1.1.193, 3.5.4.26
   2 5 Diamino 6 hydroxy 4 5 phosphoribosylamino pyrimidine + H2O + H+ → 5-Amino-6-(5'-phosphoribosylamino)uracil + Ammonium  (cytosol)
   Genes: PA14_11400

335. GTP amine hydrolysis (spontaneous) (GTPHs)
   GTP + H+ + H2O → Ammonium + XTP  (cytosol)
   Genes: PA_s0001

336. Carboxylic acid dissociation (H2CO3D), EC 4.2.1.1
   CO2 + H2O ⇌ Carbonic acid  (cytosol)
   Genes: PA14_01240

337. 3-hydroxyacyl-CoA dehydrogenase (3-oxooctadecanoyl-CoA) (HACD8i), EC 1.1.1.35, 4.2.1.17, 5.1.2.3, 5.3.3.8
   (S)-3-Hydroxyoctadecanoyl-CoA + Nicotinamide adenine dinucleotide → 3-Oxooctadecanoyl-CoA + H+ + Nicotinamide adenine dinucleotide - reduced  (cytosol)
   Genes: PA14_25080 or PA14_68530 or PA14_42080

338. Histidinol dehydrogenase (HISTD), EC 1.1.1.23
   H2O + L-Histidinol + 2 Nicotinamide adenine dinucleotide → 3 H+ + L-Histidine + 2 Nicotinamide adenine dinucleotide - reduced  (cytosol)
   Genes: PA14_57780

339. Hydroxymethylpyrimidine kinase (ATP) (HMPK1), EC 2.7.1.49, 2.7.4.7
   4-Amino-5-hydroxymethyl-2-methylpyrimidine + ATP → 4-Amino-2-methyl-5-phosphomethylpyrimidine + ADP + H+  (cytosol)
   Genes: PA14_12410

340. Ketol-acid reductoisomerase (2,3-dihydroxy-3-methylbutanoate) (KARA1), EC 1.1.1.86, 1.1.1.383
   (R)-2,3-Dihydroxy-3-methylbutanoate + Nicotinamide adenine dinucleotide phosphate ⇌ (S)-2-Acetolactate + H+ + Nicotinamide adenine dinucleotide phosphate - reduced  (cytosol)
   Genes: PA14_62130

341. Ketol-acid reductoisomerase (2-Acetolactate) (KARA2), EC 1.1.1.86
   (S)-2-Aceto-2-hydroxybutanoate + H+ + Nicotinamide adenine dinucleotide phosphate - reduced ⇌ (R)-2,3-Dihydroxy-3-methylpentanoate + Nicotinamide adenine dinucleotide phosphate  (cytosol)
   Genes: PA14_62130

342. L-Lactate dehydrogenase (ubiquinone) (L_LACD2), EC 1.1.2.3
   L-Lactate + Ubiquinone-8 → Pyruvate + Ubiquinol-8  (cytosol)
   Genes: PA14_63090

343. LLEUDrirr, EC 1.4.1.9
   H2O + L-Leucine + Nicotinamide adenine dinucleotide → 4-Methyl-2-oxopentanoate + H+ + Nicotinamide adenine dinucleotide - reduced + Ammonium  (cytosol)
   Genes: PA14_19870

344. 2-oxoisovalerate dehydrogenase (acylating; 4-methyl-2-oxopentaoate) (OIVD1r), EC 1.2.1.25, 1.2.1.-, 1.2.4.4, 1.8.1.4, 2.3.1.168
   4-Methyl-2-oxopentanoate + Coenzyme A + Nicotinamide adenine dinucleotide → CO2 + Nicotinamide adenine dinucleotide - reduced + Isovaleryl-CoA  (cytosol)
   Genes: PA14_35530 and PA14_35520 and PA14_35500 and PA14_35490